Candidate Homo sapiens genes, from OCR of the figure and alias matching: KIF7, SMO, GRK2, SUFU, ULK3, GLI3, GLI2, GSK3B, DYRK2, PLK1, DYRK1A

Caption: Overview of Hedgehog pathway in absence (a) and in presence (b) of HH ligand. Schematic diagram of the basic components of the HH signaling (filled circles) and protein kinases that act as positive (green) or negative (red) regulators. GLI2 and GLI3 move within the PC together with KIF7, a member of the kinesin family of anterograde motor proteins. See main text for details. Abbreviations: PTCH1, Patched 1; SMO, Smoothened; SUFU, Suppressor of Fused; HH, Hedgehog; KIF7, kinesin family member 7; CK1, caseine kinase 1; CK2, casein kinase 2; GSK3β, glycogen synthase kinase 3β; PKA, protein kinase A; ULK3, Unc-51 like kinase 3; GRK2, G-protein coupled receptor kinase 2; S6K1, ribosomal protein S6 kinase 1; AKT, protein kinase B; ERK1/2, extracellular signal-regulated kinases 1/2; DYRK, dual specificity tyrosine-phosphorylation-regulated kinase; aPKCι/λ, atypical protein kinase Cι/λ; AMPK, AMP-activated protein kinase; MEKK2/3, mitogen-activated protein kinase kinase kinase 2/3; PLK1, polo-like kinase 1.
Paper: Role of Protein Kinases in Hedgehog Pathway Control and Implications for Cancer Therapy. Valentina Montagnani, et al. Cancers (Basel). 2019 Apr;11(4):449. PMC6520855, F1
Pathway figure: Hedgehog pathway in absence (a) and in presence (b) of HH ligand
